Curated chemical-gene interactions, Comparative Toxicogenomics Database
Organism: Mus musculus

The compound results in decreased phosphorylation of protein:
- Akt1, Foxo3, Gsk3a, Gsk3b, Mapk1, Mapk3, Rps6kb1 (PMID 16179367)

The compound results in decreased activity of protein:
- Pik3cd (PMID 16179367)

Interactions in context:
- the compound inhibits the reaction [IL4 protein results in increased phosphorylation of AKT1 protein] (PMID 16179367)
- the compound inhibits the reaction [PTPN11 protein mutant form results in increased susceptibility to CSF2 protein] (PMID 22315502)
- the compound inhibits the reaction [IL4 protein results in increased phosphorylation of FOXO3 protein] (PMID 16179367)
- the compound inhibits the reaction [Toluene 2,4-Diisocyanate results in decreased secretion of IL10 protein] (PMID 33711354)
- the compound inhibits the reaction [Toluene 2,4-Diisocyanate results in increased secretion of IL18 protein] (PMID 33711354)
- the compound inhibits the reaction [IL4 protein results in increased phosphorylation of MAPK1 protein] (PMID 16179367)
- the compound inhibits the reaction [IL4 protein results in increased phosphorylation of MAPK3 protein] (PMID 16179367)
- the compound inhibits the reaction [Toluene 2,4-Diisocyanate results in increased secretion of IL4 protein] (PMID 33711354)
- the compound inhibits the reaction [Toluene 2,4-Diisocyanate results in increased secretion of IL5 protein] (PMID 33711354)
- the compound inhibits the reaction [Toluene 2,4-Diisocyanate results in increased secretion of IL6 protein] (PMID 33711354)
- the compound inhibits the reaction [Toluene 2,4-Diisocyanate results in increased expression of PIK3CD protein] (PMID 33711354)
- the compound inhibits the reaction [Toluene 2,4-Diisocyanate results in increased expression of PIK3CG protein] (PMID 33711354)
- PTPN11 protein mutant form results in increased susceptibility to the compound (PMID 22315502)

Effects on cell and tissue processes:
- the compound inhibits the reaction [Toluene 2,4-Diisocyanate results in increased eosinophil migration], in Lung (PMID 33711354)
- the compound inhibits the reaction [Toluene 2,4-Diisocyanate results in increased leukocyte migration involved in inflammatory response], in Lung (PMID 33711354)
- the compound inhibits the reaction [Toluene 2,4-Diisocyanate results in increased neutrophil migration], in Lung (PMID 33711354)
- the compound inhibits the reaction [[Toluene 2,4-Diisocyanate results in increased response to chemical] which results in increased susceptibility to Methacholine Chloride], in Lung (PMID 33711354)

Compound: IC 87114 (MeSH C477872)
